Organism: Homo sapiens

Regulation collected from pathway and interaction resources:
Signalling regulators without a cited paper, each activates [this gene product]: BAMBI, FZD10, GNAO1, HLA-DQB1 [KEGG]
Signalling regulators without a cited paper, each inhibits [this gene product]: CXXC4, SENP2 [KEGG]
Signalling regulators without a cited paper, each activates (majority of sources) or inhibits [this gene product]: NKD1 [KEGG]

Intercellular roles and location: intracellular

Target: DVL1P1
Identifier: P54792
Protein name: Putative segment polarity protein dishevelled homolog DVL1P1